all-trans-18-Hydroxyretinoic acid (cpd16477) in ModelSEED biochemistry

formula C20H27O3, charge -1, mass 315.0; SMILES CC(/C=C/C1=C(CO)CCCC1(C)C)=C\C=C\C(C)=C\C(=O)[O-]; InChIKey XSJOIRFEYHJNAW-FCKHSPHMSA-M

Synonyms: (2E,4E,6E,8E)-9-[2-(hydroxymethyl)-6,6-dimethylcyclohex-1-en-1-yl]-3,7-dimethylnona-2,4,6,8-tetraenoate; 18-hydroxy-all-trans-retinoate; 18-hydroxyretinoate; all-trans-18-hydroxyretinoate

KEGG C16679; ChEBI 139258

Formed in:
- NADPH + O2 + H+ + Tretin M => H2O + NADP + all-trans-18-Hydroxyretinoic acid (rxn11900, EC 1.14.14.1)
- O2 + Tretin M + reduced [NADPH--hemoprotein reductase] <=> H2O + H+ + all-trans-18-Hydroxyretinoic acid + oxidized [NADPH--hemoprotein reductase] (rxn53982)